TYRO protein tyrosine kinase-binding protein (gene TYROBP, UniProt Q95J79, BMDBP02597)

Organism: Bos taurus
Type: enzyme
Specific function: Non-covalently associates with activating receptors of the CD300 family. Cross-linking of CD300-TYROBP complexes results in cellular activation. Involved for instance in neutrophil activation mediated by integrin (By similarity).

Associated metabolites
L-Tyrosine